Ldoc1 (MGI:MGI:2685212)
Organism: Mus musculus
Type: Gene Ontology causal activity model

Annotated activities:
- Ldoc1 acts causally upstream of or within maternal process involved in parturition [mutant phenotype: PMID 25468940]
- Ldoc1 acts causally upstream of or within obsolete regulation of growth hormone activity [mutant phenotype: PMID 25468940]
- Ldoc1 acts causally upstream of or within maternal placenta development [mutant phenotype: PMID 25468940]
- Ldoc1 has no recorded molecular function [no data found: GO_REF:0000015]